Pathway: L-tryptophan biosynthesis
Organism: Yersinia pseudotuberculosis serotype IB (strain PB1/+)

Class: Amino-acid biosynthesis

Sub-pathway: L-tryptophan from chorismate
Step 2 of 5: Anthranilate phosphoribosyltransferase, gene trpD (YPTS_2199), UniProt B2K3W4, EC 2.4.2.18
  N-(5-phospho-beta-D-ribosyl)anthranilate + diphosphate = 5-phospho-alpha-D-ribose 1-diphosphate + anthranilate [RHEA:11768]
  Cofactors: Mg(2+)
  Function: Catalyzes the transfer of the phosphoribosyl group of 5-phosphorylribose-1-pyrophosphate (PRPP) to anthranilate to yield N-(5'-phosphoribosyl)-anthranilate (PRA).
  Evidence for the pathway: by sequence model
Step 5 of 5: Tryptophan synthase alpha chain, gene trpA (YPTS_2196), UniProt B2K3W1, EC 4.2.1.20
  (1S,2R)-1-C-(indol-3-yl)glycerol 3-phosphate + L-serine = D-glyceraldehyde 3-phosphate + L-tryptophan + H2O [RHEA:10532]
  Evidence for the pathway: by sequence model
Step 5 of 5: Tryptophan synthase beta chain, gene trpB (YPTS_2197), UniProt B2K3W2, EC 4.2.1.20
  (1S,2R)-1-C-(indol-3-yl)glycerol 3-phosphate + L-serine = D-glyceraldehyde 3-phosphate + L-tryptophan + H2O [RHEA:10532]
  Cofactors: pyridoxal 5'-phosphate
  Evidence for the pathway: by sequence model
